MNXR178481: RXN0-6436.c

Reaction: N-acetyl-beta-D-muramate 6-phosphate (MNXM1104008) + CPLX0-7745 (MNXM507158) = CPLX0-8054 (MNXM507178)
Not balanced or not checked.
Compounds:
- N-acetyl-beta-D-muramate 6-phosphate (MNXM1104008; chebi:58721), C11H17NO11P, charge -3, SMILES CC(=O)N[C@@H]1[C@@H](O[C@H](C)C(=O)[O-])[C@H](O)[C@@H](COP(=O)([O-])[O-])O[C@H]1O
- CPLX0-7745 (MNXM507158; seedM:cpd29149)
- CPLX0-8054 (MNXM507178; seedM:cpd29169)

The same reaction in each source database:
- ModelSEED rxn28743 (RXN0-6436.c): N-Acetyl-beta-muramate 6-phosphate + CPLX0-7745 = CPLX0-8054
